EC 1.1.3.23: thiamine oxidase

Reaction catalysed:
- thiamine + 2 O2 + H2O = thiamine acetate + 2 H2O2 + H(+)
Other names: thiamine dehydrogenase
Comments:
- The product differs from thiamine in replacement of -CH2-CH2-OH by -CH2-COOH; the two-step oxidation proceeds without the release of the intermediate aldehyde from the enzyme.
Class: Oxidoreductases (EC 1.-.-.-) > Acting on the CH-OH group of donors (EC 1.1.-.-) > With oxygen as acceptor (EC 1.1.3.-)
Rhea reactions: thiamine + 2 O2 + H2O = thiamine acetate + 2 H2O2 + H(+) (RHEA:21280)
